Possible Homo sapiens genes, matched automatically to the figure's text: PLAU, SPP1, PLAUR, MRC2, SDC2, ITGB5, TGFBR1, HAS2, CSNK1E, SCD5, IRAK3, GFPT1, KDM1B, HTATIP2, RECQL, EXO1

Caption: Pathway for a network related to cell to cell signaling process in the anaplastic thyroid carcinoma. Please notice the overexpression of PLAU, PLAUR and SPP1.
Paper: Genome-wide expression analysis suggests a crucial role of dysregulation of matrix metalloproteinases pathway in undifferentiated thyroid carcinoma. Jesús Espinal-Enríquez, et al. BMC Genomics. 2015;16(1):207. PMC4377021, F5
Pathway figure: Pathway for a network related to cell to cell signaling process in the anaplastic thyroid carcinoma
